DUMP biosynthesis in Salmonella typhi

Class: Pyrimidine metabolism

Sub-pathway: dUMP from dCTP (dUTP route)
Step 1 of 2: dCTP deaminase, gene dcd (STY2334), UniProt P63906, EC 3.5.4.13
  dCTP + H2O + H(+) = dUTP + NH4(+) [RHEA:22680]
  Function: Catalyzes the deamination of dCTP to dUTP.
  Evidence for the pathway: by sequence model
Step 2 of 2: Deoxyuridine 5'-triphosphate nucleotidohydrolase, gene dut (STY4063), UniProt P64009, EC 3.6.1.23
  dUTP + H2O = dUMP + diphosphate + H(+) [RHEA:10248]
  Cofactors: Mg(2+)
  Evidence for the pathway: by sequence model
